Starch and sucrose metabolism in Xylella fastidiosa
Subsystem of Oliveira2022 - GSM Model of the Xylella fastidiosa’s_iMS508 (BioModels MODEL2205020002), a genome-scale metabolic model of Xylella fastidiosa. It holds 11 reactions and 11 genes.

reaction | equation | compartment | EC | gene rule | PMID
ATP+D-Fructose=>ADP+D-Fructose6-phosphate | D-Fructose + ATP → ADP + D-Fructose 6-phosphate | cytoplasmic | 2.7.1.1, 2.7.1.4 | B9J09_RS06775 | -
D-Glucose6-phosphate<=>D-Fructose6-phosphate | D-Glucose 6-phosphate ⇌ D-Fructose 6-phosphate | cytoplasmic | 5.3.1.9 | pgi [B9J09_RS01025] | -
ATP+D-Fructose=>ADP+D-Fructose6-phosphate | ATP + D-Fructose → D-Fructose 6-phosphate + ADP | periplasmic | 2.7.1.4 | B9J09_RS06775 | -
ATP+D-Glucose=>ADP+D-Glucose6-phosphate | D-Glucose + ATP → ADP + D-Glucose 6-phosphate | cytoplasmic | 2.7.1.2 | B9J09_RS09330 | -
D-Glucose1-phosphate<=>D-Glucose6-phosphate | D-Glucose 1-phosphate ⇌ D-Glucose 6-phosphate | cytoplasmic | 5.4.2.2 | B9J09_RS01170 | -
alpha,alpha-Trehalose+H2O=>2D-Glucose | H2O + alpha,alpha-Trehalose → 2 D-Glucose | periplasmic | 3.2.1.28, 3.2.1.21 | B9J09_RS10275 or B9J09_RS01915 | -
Cellulose+H2O<=>2Cellodextrin | Cellulose + H2O ⇌ 2 Cellodextrin | cytoplasmic | 3.2.1.4 | B9J09_RS11560 or B9J09_RS10405 | -
Cellodextrin<=>Cellobiose | Cellodextrin ⇌ Cellobiose | cytoplasmic | 3.2.1.91, 3.2.1.4 | B9J09_RS11560 or B9J09_RS10405 | -
Cellobiose+H2O=>2D-Glucose | Cellobiose + H2O → 2 D-Glucose | periplasmic | 3.2.1.21 | B9J09_RS01915 or B9J09_RS10275 | -
UDP-glucose+H2O=>UMP+D-Glucose1-phosphate | H2O + UDP-glucose → D-Glucose 1-phosphate + UMP | cytoplasmic | 3.6.1.9, 3.6.1.8, 3.6.1.45 | B9J09_RS00820 or B9J09_RS09080 | -
UTP+D-Glucose1-phosphate<=>Diphosphate+UDP-glucose | D-Glucose 1-phosphate + UTP ⇌ Diphosphate + UDP-glucose | cytoplasmic | 2.7.7.64, 2.7.7.9 | B9J09_RS02900 | -